AREG (Homo sapiens): relations recorded in Comparative Toxicogenomics Database
Pathway Commons computed the links between genes from records about chemicals. Many just mean that two genes share a chemical or a treatment in the cited papers.

AREG changes the state of AKT1 [PMID 1374684, 1381348, 2466336, 2833705, 7543144, 7624799 and 116 more]; EGFR [PMID 1688559, 2022652, 2543678, 8845374, 14560030, 21185374 and 4 more]; JUN [PMID 27117977]; MAPK1 [PMID 21258428, 31059536]; MAPK3 [PMID 21258428, 31059536].
AREG controls expression of ATG5 [PMID 27117977]; CFTR [PMID 27117977]; CYP1A1 [PMID 23625689]; ERBB3 [PMID 31059536]; ESR1 [PMID 31059536]; MYC [PMID 31059536]; TFF1 [PMID 31059536].
AREG has its expression controlled by CGA; CLEC4E [PMID 26296894]; EGF [PMID 24758408]; ESR2 [PMID 19059307]; FSHB [PMID 18535249]; IL1B [PMID 23625689]; INS [PMID 28628672]; LHB; MT1L [PMID 15866122]; NOG [PMID 27188386]; PIK3CA [PMID 20453058]; TGFB1 [PMID 30165855].
AREG has its state changed by ABCC2 [PMID 22820758, 23159501, 23548138, 29681089]; ADAM17 [PMID 20726858]; AGTR1 [PMID 22820758, 23159501, 23548138, 26599707]; ALDH1A1 [PMID 17763283, 27793605]; ALDH1A2 [PMID 10862743, 12547725, 16166285, 16368932, 16818722, 16982809 and 4 more]; ALDH1A3 [PMID 16207763, 16836633, 17473173, 17526768, 17763283, 18831967 and 1 more]; APP [PMID 22820758, 23159501, 23548138, 33971107]; BICD1 [PMID 22820758, 23159501, 23548138, 31846791]; CAT [PMID 22820758, 23159501, 23548138, 30477822]; CDH13 [PMID 22820758, 23159501, 23548138, 30476760]; CXCL8; CYP1A1 [PMID 22820758, 23159501, 23548138, 29627601, 29681089]; CYP1A2 [PMID 22820758, 23159501, 23548138, 29681089]; CYP26A1 [PMID 17763283, 18059332]; CYP26B1 [PMID 17763283, 29379198]; CYP2B6 [PMID 22820758, 23159501, 23548138, 29681089]; CYP2C19 [PMID 22820758, 23159501, 23548138, 29681089]; CYP2D6 [PMID 22820758, 23159501, 23548138, 29681089]; FCAMR [PMID 23159501, 28355232]; GEMIN4 [PMID 22820758, 23159501, 23548138]; GRB14 [PMID 22820758, 23159501, 23548138, 27281273]; GRP; GSTP1 [PMID 22228263, 22820758, 23159501, 23548138, 24117884, 30477822]; HCAR2 [PMID 16386710, 17763283]; HCAR3 [PMID 16386710, 17763283].
AREG has its state changed by HMOX1 [PMID 17763283, 21660147]; IL1F10 [PMID 22820758, 23159501, 23548138, 31846791]; IL1RN [PMID 22820758, 23159501, 23548138, 31846791]; IL6 [PMID 22820758, 23159501, 23548138, 25133672, 26911440]; KCNQ1 [PMID 22820758, 23159501, 23548138, 27281273]; MIR149 [PMID 22820758, 23159501, 23548138, 34331613]; NAT2 [PMID 22820758, 23159501, 23548138, 29681089]; PIGR [PMID 23159501, 28355232]; PPARG [PMID 17763283]; PRKAA2 [PMID 22820758, 23159501, 23548138, 29753072]; PSEN1 [PMID 22820758, 23159501, 23548138, 33971107]; PTGDS [PMID 16386710, 17763283]; PTGS1 [PMID 16386710, 17763283]; PTPRD [PMID 22820758, 23159501, 23548138, 27281273]; RDH10 [PMID 16982809, 17763283]; SAMSN1 [PMID 23159501, 28355232]; SDR16C5 [PMID 17763283, 27793605]; SLC29A1 [PMID 16868479, 17695509, 18383843, 18992248, 20726858]; SLCO1B1 [PMID 16213893, 16534140, 22820758, 23159501, 23548138, 29681089]; SLCO1B3 [PMID 16213893, 16534140, 22820758, 23159501, 23548138, 29681089]; SOD2 [PMID 22820758, 23159501, 23548138, 30477822]; SULT1A1 [PMID 23159501, 24307569]; TAB2 [PMID 22820758, 23159501, 23548138]; TP63 [PMID 23159501, 25566987]; TRPV1 [PMID 22820758, 23159501, 23548138, 26599707].
AREG has its state changed by UBE2E2 [PMID 22820758, 23159501, 23548138, 27281273]; VPS26A [PMID 22820758, 23159501, 23548138, 27281273]; XPC [PMID 22820758, 23159501, 23548138, 26655675].
AREG is affected by (20S)-ginsenoside Rg3 [PMID 31916386]; 15-acetyldeoxynivalenol [PMID 23792671]; 17beta-estradiol [PMID 12432273, 15072547, 16202921, 16257430, 16474171, 16514628 and 19 more]; 2,3,7,8-tetrachlorodibenzodioxine [PMID 16704738, 16929009, 18061397, 19770486, 20558275, 21570461 and 9 more]; 3,3',4,4',5-pentachlorobiphenyl [PMID 23196670, 29947894]; 3-Hydroxybenzo[a]pyrene [PMID 26238291]; 3-Nitrobenzanthrone [PMID 34036453]; 3-isobutyl-1-methyl-7H-xanthine [PMID 15284208, 28628672]; 3-methylcholanthrene [PMID 16257430, 26372666]; 4-Hydroxy-N-desmethyltamoxifen [PMID 19244106]; 5-aza-2'-deoxycytidine [PMID 16367923, 21856257]; 5-fluorouracil [PMID 16709241]; 8-Br-cAMP [PMID 20147733, 22079614]; CH-223191 [PMID 23625689]; Delta(9)-tetrahydrocannabinol [PMID 29691375]; Heliotrine [PMID 26100227]; Lactic Acid [PMID 30851411]; N(alpha)-methyl-L-tryptophan [PMID 31054353]; N-[2-(4-bromocinnamylamino)ethyl]isoquinoline-5-sulfonamide [PMID 15967414, 16888076]; Polystyrenes [PMID 25102311]; Resveratrol [PMID 26667767]; SU6656 [PMID 15615697]; Senkirkine [PMID 26100227]; Shikonin [PMID 37268198]; T-2 toxin [PMID 30951242].
AREG is affected by U0126 [PMID 15615697, 16888076]; Zinc deficiency [PMID 18593933]; afimoxifene [PMID 15072547, 16514628]; aflatoxin B1 [PMID 22100608]; all-trans-retinal [PMID 16470170]; all-trans-retinoic acid [PMID 16470170, 17763283]; arsenite(3-) [PMID 25543096, 31646340]; atrazine [PMID 28859905]; batimastat [PMID 9685416, 27117977]; benzo[a]pyrene [PMID 16929009, 18061397, 19181443, 19770486, 21715664, 21871943 and 6 more]; benzo[a]pyrene diol epoxide I [PMID 19150397, 20382639, 26238291]; bilirubin IXalpha [PMID 20196124]; bisphenol A [PMID 16474171, 21826169, 25181051, 28628672, 28711546, 30903817 and 1 more]; butanal [PMID 26079696]; butane-2,3-dione [PMID 30851105, 31381966]; cadmium atom [PMID 21694771, 31646340, 35301059]; calcitriol [PMID 11237771, 14996990, 15509566, 16002434]; cannabidiol [PMID 33244087, 36519830]; chlorpromazine [PMID 15924885, 30703373]; cholesterol [PMID 26296894]; cisplatin [PMID 20726858, 30871063]; colforsin daropate hydrochloride [PMID 15284208, 15313392, 15474502, 15967414, 20378682]; copper(II) oxide [PMID 22077320]; copper(II) sulfate [PMID 19549813]; crocidolite asbestos [PMID 18687144, 25757056].
AREG is affected by cycloheximide [PMID 15072547, 15228094]; cyclosporin A [PMID 19770486, 21865292, 33631201]; deoxycholic acid [PMID 16213893]; dexamethasone [PMID 28628672]; diethylstilbestrol [PMID 26865669]; dorsomorphin [PMID 27188386]; doxorubicin [PMID 29803840, 30031762]; estrogen [PMID 15473135]; estrone [PMID 26865669]; etoposide [PMID 15228094]; exemestane [PMID 18677558]; folic acid [PMID 24657277]; formaldehyde [PMID 20655997, 28937961]; fulvestrant [PMID 15072547, 16202921, 16514628, 26865669, 31059536, 31646340]; gefitinib [PMID 15723263, 21258428]; gemcitabine [PMID 20726858]; genistein [PMID 16474171, 24365114, 26865667, 26865669]; hexestrol [PMID 26865669]; hydrogen chloride [PMID 15046208]; hydrogen peroxide [PMID 12414654, 20044591]; indometacin [PMID 28628672]; irinotecan [PMID 15723263]; isotretinoin [PMID 11237771]; lipopolysaccharide [PMID 26667767, 28070326]; marimastat [PMID 15342401].
AREG is affected by menadione [PMID 12414654]; mestranol [PMID 26865669]; methotrexate [PMID 17379860, 21678067, 24449571, 24657277]; methylarsonous acid [PMID 20886546]; methylisothiazolinone [PMID 31629900]; methylmercury chloride [PMID 28001369]; nickel atom [PMID 24768652, 25583101]; nickel sulfate [PMID 16166746, 18651567, 22714537]; nimesulide [PMID 16888076]; oxybenzone [PMID 31939680]; paclitaxel [PMID 20726858]; paracetamol [PMID 22230336, 26690555, 33387578]; phenobarbital [PMID 19159669]; phenylmercury acetate [PMID 26272509, 27188386]; phorbol 13-acetate 12-myristate [PMID 22643241]; polychlorobiphenyl [PMID 16474171]; progesterone [PMID 18070364, 18591650, 21258428]; propanal [PMID 26079696]; propylparaben [PMID 31939680]; prostaglandin E2 [PMID 15284208, 15509566, 16088955, 16888076]; pyrrolizidine alkaloid [PMID 26100227]; raloxifene hydrochloride [PMID 16514628, 19059307, 26865669]; rolipram [PMID 15284208]; senecionine [PMID 26100227]; silicon dioxide [PMID 23806026, 25895662].
AREG is affected by sodium arsenite [PMID 16014739, 32599262, 34032870, 37682722]; sodium dodecyl sulfate [PMID 17763283]; sulindac sulfide [PMID 16184548]; tamoxifen [PMID 16202921, 19059307, 24758408]; tert-butyl hydroperoxide [PMID 12414654]; testosterone [PMID 18535249]; testosterone enanthate [PMID 17440010]; tetraphene [PMID 22643241]; trichostatin A [PMID 24935251]; tyrphostin AG 1478 [PMID 21185374]; valproic acid [PMID 19772891, 24935251, 28001369].